SLC4A10 (Homo sapiens): relations recorded in Comparative Toxicogenomics Database
This database curates links between chemicals and genes. Its gene-to-gene pairs are inferred by rule, often only because both genes are linked to the same chemical, so the cited papers may not show a direct effect.

SLC4A10 is affected by CGP 52608 [PMID 28238834]; Manganese [PMID 17175027]; aflatoxin B1 [PMID 27153756]; benzo[a]pyrene [PMID 27901495]; manganese(II) chloride [PMID 17175027]; paracetamol [PMID 22230336]; protein kinase inhibitor [PMID 28003376]; valproic acid [PMID 29154799].
SLC4A10 is in a complex with RORA.